MNXR167819: reaction in the MetaNetX namespace

Reaction: H(+) + acetate + 1-O-hexadecyl-sn-glycero-3-phosphocholine = 1-O-hexadecyl-2-acetyl-sn-glycero-3-phosphocholine + H2O
Mass and charge balanced.

The same reaction in each source database:
- Rhea 40479: 1-O-hexadecyl-2-acetyl-sn-glycero-3-phosphocholine + H2O = 1-O-hexadecyl-sn-glycero-3-phosphocholine + acetate + H(+)
